Gautam2020-Metabolic network of Thermotoga sp. Strain RQ7 (BioModels BIOMD0000001092): Butanoate metabolism
Organism: Thermotoga sp. RQ7
1 reaction and 2 genes.
The model assigns no subsystems; reactions are grouped by the KEGG pathway of their KEGG reaction, so a group may be only a fragment of its pathway.

1. Acetolactate synthase, EC 2.2.1.6
   H + 2 Pyruvate => (S)-2-Acetolactate + CO2  (cytosol)
   Genes: TRQ7_RS02030 and TRQ7_RS02035
   Rhea 25252, 25251; KEGG R00226; MetaNetX MNXR95271